MNXR131373: lactaldehyde dehydrogenase

Reaction: NADH + (R)-lactate + 2 H(+) = lactaldehyde + NAD(+) + H2O
Mass and charge balanced.
Compounds:
- NADH (MNXM10; chebi:57945), C21H27N7O14P2, charge -2, SMILES NC(=O)C1=CN([C@@H]2O[C@H](COP(=O)([O-])OP(=O)([O-])OC[C@H]3O[C@@H](N4C=NC5=C4N=CN=C5N)[C@H](O)[C@@H]3O)[C@@H](O)[C@H]2O)C=CC1
- (R)-lactate (MNXM1371362; chebi:16004), C3H5O3, charge -1, SMILES C[C@@H](O)C(=O)[O-]
- H(+) (MNXM1; mnx:PROTON), H, charge 1, SMILES [H+]
- lactaldehyde (MNXM732881; chebi:18419), C3H6O2, charge 0, SMILES CC(O)C=O
- NAD(+) (MNXM8; chebi:57540), C21H26N7O14P2, charge -1, SMILES NC(=O)C1=CC=C[N+]([C@@H]2O[C@H](COP(=O)([O-])OP(=O)([O-])OC[C@H]3O[C@@H](N4C=NC5=C4N=CN=C5N)[C@H](O)[C@@H]3O)[C@@H](O)[C@H]2O)=C1
- H2O (WATER; mnx:WATER), H2O, charge 0, SMILES [H]O[H]
EC numbers: 1.2.1.22 (lactaldehyde dehydrogenase)

The same reaction in each source database:
- SABIO-RK 12492: NAD+ + H2O + Lactaldehyde = NADH + H+ + Lactate
